Transfluthrin
KEGG compound C13410
Also called: (2,3,5,6-Tetrafluorophenyl)methyl(1R,3S)-3-(2,2-dichloroethenyl)-2,2-dimethylcyclopropanecarboxylate

Properties:
  Formula: C15H12Cl2F4O2
  Exact mass: 370.0150
  Mol weight: 371.15

Classification:
  Pesticides > Pesticides > Insecticides > Pyrethroid insecticides

Comment:
  Same as: D01932

Cross-references:
  CAS: 118712-89-3
  PubChem: 586152
